Switch between forms of cell death under H2O2 stimulation
NAMPT-dependent NAD+ salvage is crucial for the decision between apoptotic and necrotic cell death under oxidative stress. Takuto Nishida, et al. Cell Death Discov. 2022;8:195. PMC9001718, F5

Under weak H2O2 stimulation, NAD+ is consumed by PARP1 but resynthesized via the NAMPT-dependent salvage pathway. This NAD+ recovery is necessary for the synthesis of ATP and induction of the intrinsic apoptotic pathway. On the other hand, NAD+ resynthesis is abrogated upon strong H2O2 stimulation, probably because of the impairment of the NAMPT-dependent step in the NAD+ salvage pathway, resulting in the depletion of ATP, suppression of the intrinsic apoptotic pathway and induction of necrosis.
